Compound: Pumiliotoxin 251D
KEGG compound C20031
Also called: PTX 251D

Properties:
- Formula: C16H29NO
- Exact mass: 251.2249
- Mol weight: 251.4076

Classification:
- Natural toxins > Venoms > Frog venoms > Alkaloids

Cross-references:
- CAS: 73376-35-9
- PubChem: 135626497
- ChEBI: 177689
